Source: MetaCyc pathway diagram

Processes:
1. NAD+ + D-mannitol 1-phosphate <=> F6P + H+ + NADH
   catalysed by: MtlD; MtlD (inhibited by F6P, ATP); mannitol-1-phosphate 5-dehydrogenase (inhibited by nitrophenide)

Pathway name: mannitol degradation I

Identifier: MANNIDEG-PWY
